Regulated entity: PAN2-PAN3 deadenylation complex
Type: complex
Organism: Homo sapiens
Identifier: SIGNOR-C553
Members: PAN2, PAN3

Curated causal relations that act on it:
PAN2 (PAN2-PAN3 deadenylation complex catalytic subunit PAN2) is a component of PAN2-PAN3 deadenylation complex (complex).
  Evidence (PMID 34280615; Homo sapiens): There are two major deadenylase complexes, Ccr4-Not and Pan2-Pan3, which shorten the 3′ poly(A) tail of mRNA and are conserved from yeast to human.The Ccr4-Not complex has two catalytic subunits including the Ccr4 (Carbon catabolite repressor 4) and Pop2 (PGK promoter directed overproduction). The Pan2-Pan3 complex comprises the catalytic subunit Pan2, a member of the RNase D family, and the regulatory subunit Pan3. Degradation of mRNA begins with either shortening of the poly(A) tail by deadenylases or removal of 5′ cap structure by the decapping enzyme Dcp1-Dcp2.

PAN3 (PAN2-PAN3 deadenylation complex subunit PAN3) is a component of PAN2-PAN3 deadenylation complex (complex).
  Evidence (PMID 34280615; Homo sapiens): There are two major deadenylase complexes, Ccr4-Not and Pan2-Pan3, which shorten the 3′ poly(A) tail of mRNA and are conserved from yeast to human.The Ccr4-Not complex has two catalytic subunits including the Ccr4 (Carbon catabolite repressor 4) and Pop2 (PGK promoter directed overproduction). The Pan2-Pan3 complex comprises the catalytic subunit Pan2, a member of the RNase D family, and the regulatory subunit Pan3. Degradation of mRNA begins with either shortening of the poly(A) tail by deadenylases or removal of 5′ cap structure by the decapping enzyme Dcp1-Dcp2.